RIMS4 (Homo sapiens): relations recorded in Comparative Toxicogenomics Database
This database curates links between chemicals and genes. Its gene-to-gene pairs are inferred by rule, often only because both genes are linked to the same chemical, so the cited papers may not show a direct effect.

RIMS4 has its expression controlled by NOG [PMID 27188386]; PON1 [PMID 21673326]; TGFB1 [PMID 30165855].
RIMS4 is affected by 17beta-estradiol [PMID 30165855, 31614463, 36828454]; 2,2',5,5'-tetrachlorobiphenyl [PMID 36804509]; 2-methylcholine [PMID 21179406]; Aflatoxin B2 alpha [PMID 30157460]; CGP 52608 [PMID 28238834]; N(alpha)-methyl-L-tryptophan [PMID 31054353]; PhIP [PMID 20816883]; S-(1,2-dichlorovinyl)-L-cysteine [PMID 35811015]; aldehyde [PMID 25014914]; benzo[a]pyrene [PMID 27901495, 32234424]; birabresib [PMID 35486664]; bisphenol A [PMID 30816183, 31601247, 32528016, 36828454]; butanal [PMID 26079696]; cisplatin [PMID 27392435]; cyclosporin A [PMID 27989131]; dorsomorphin [PMID 27188386]; ethylparaben [PMID 37690743]; lipopolysaccharide [PMID 35811015]; pentanal [PMID 26079696]; phenylmercury acetate [PMID 26272509, 27188386]; propanal [PMID 26079696]; urethane [PMID 28818685]; zearalenone [PMID 36828454].
RIMS4 is in a complex with RORA.